superpathway of heme and siroheme biosynthesis

Organism: Saccharomyces cerevisiae S288C
Source: YeastPathways SGD 22.5

Steps:
[tetrapyrrole biosynthesis]
1. H+ + glycine + succinyl-CoA => CO2 + coenzyme A + 5-aminolevulinate (EC 2.3.1.37; 5-AMINOLEVULINIC-ACID-SYNTHASE-RXN)
   enzyme: 5-aminolevulinate synthase, encoded by HEM1 (YDR232W)
2. 2 5-aminolevulinate => H+ + 2 H2O + porphobilinogen (EC 4.2.1.24; PORPHOBILSYNTH-RXN)
   enzyme: delta-aminolevulinate dehydratase, encoded by HEM2 (YGL040C)
3. H2O + 4 porphobilinogen => 4 ammonium + preuroporphyrinogen (EC 2.5.1.61; OHMETHYLBILANESYN-RXN)
   enzyme: porphobilinogen deaminase, encoded by HEM3 (YDL205C); evidence: PMID 1508149
4. preuroporphyrinogen => H2O + uroporphyrinogen-III (EC 4.2.1.75; UROGENIIISYN-RXN)
   enzyme: uroporphyrinogen III synthase, encoded by HEM4 (YOR278W)
[siroheme biosynthesis]
5. 2 S-adenosyl-L-methionine + uroporphyrinogen-III => 2 S-adenosyl-L-homocysteine + precorrin-2 + H+ (EC 2.1.1.107; RXN-13403)
   enzyme: uroporphyrinogen-III C-methyltransferase, encoded by MET1 (YKR069W); evidence: experimental, PMID 9003798
6. precorrin-2 + NAD+ => 2 H+ + sirohydrochlorin + NADH (EC 1.3.1.76; DIMETHUROPORDEHYDROG-RXN)
   enzyme: precorrin-2 dehydrogenase, encoded by MET8 (YBR213W); evidence: experimental, PMID 10051442
7. sirohydrochlorin + Fe2+ => siroheme + 2 H+ (EC 4.99.1.4; SIROHEME-FERROCHELAT-RXN)
   enzyme: sirohydrochlorin ferrochelatase, encoded by MET8 (YBR213W); evidence: experimental, PMID 10051442
[heme b biosynthesis I (aerobic)]
8. uroporphyrinogen-III + 4 H+ => 4 CO2 + coproporphyrinogen III (EC 4.1.1.37; UROGENDECARBOX-RXN)
   enzyme: uroporphyrinogen decarboxylase, encoded by HEM12 (YDR047W)
9. coproporphyrinogen III + oxygen + 2 H+ => protoporphyrinogen IX + 2 CO2 + 2 H2O (EC 1.3.3.3; RXN0-1461)
   enzyme: aerobic coproporphyrinogen oxidase, encoded by HEM13 (YDR044W)
10. protoporphyrinogen IX + 3 oxygen => protoporphyrin IX + 3 hydrogen peroxide (EC 1.3.3.4; PROTOPORGENOXI-RXN)
   enzyme: protoporphyrinogen oxidase, encoded by HEM14 (YER014W)
11. protoporphyrin IX + Fe2+ => ferroheme b + 2 H+ (EC 4.98.1.1; PROTOHEMEFERROCHELAT-RXN)
   enzyme: protoheme ferrolyase, encoded by HEM15 (YOR176W)

Genes (10): HEM1, HEM2, HEM3, HEM4, MET1, MET8, HEM12, HEM13, HEM14, HEM15

Identifier: PWY3O-69
Pathway class: Heme Biosynthesis
Sub-pathways: siroheme biosynthesis; tetrapyrrole biosynthesis; heme b biosynthesis I (aerobic)
References: PMID 2077690, 10051442, 11212295

Summary:
Tetrapyrroles are a group of molecules that contain of four pyrrole rings linked together by single-atom bridges in a cyclic or linear arrangement. Biologically important cyclic tetrapyrroles, such as chlorophyll, cobalamin, heme, and siroheme, coordinate a metal ion in their central cavity and function as cofactors in numerous biological processes. The iron-containing tetrapyrroles siroheme and heme function in sulfur assimilation and oxygen sensing/utilization respectively. Both are synthesized de novo via the intermediary formation of uroporphyrinogen-III in the budding yeast S. cerevisiae.

Like in mammals and photosynthetic bacteria, de novo synthesis of tetrapyrroles in S. cerevisiae begins with the condensation of glycine and succinyl-CoA to 5-aminolevulinic acid (ALA). In many plants and prokaryotes however, ALA is instead synthesized from the 5-carbon chain of glutamate. After two ALA molecules are produced, they can be condensed by ALA dehydratase (Hem2p in yeast) to form porphobilinogen (PBG), the building block of tetrapyrroles. Condensation of four molecules of PBG by PBG deaminase (Hem3p) results in a linear tetrapyrrole that can be rearranged and cyclized by uroporphyrinogen-III synthase (Hem4p) to yield uroporphyrinogen-III, the major branch point intermediate between heme and siroheme biosynthesis in yeast. The fate of uroporphyrinogen-III is determined by its subsequent modification: decarboxylation of uroporphyrinogen-III commits it to the heme biosynthesis pathway, whereas methylation commits it to the biosynthesis of siroheme.

References: [PMID 2077690][PMID 10051442][PMID 11212295]
